Map: RLR signaling
KEGG network variation map nt06519, Homo sapiens
Category: Pathway view; Immune system

[Members]
RIG-I-IRF7/3 signaling pathway (N00469): RNA -> RIGI -> MAVS -> TRAF3 -> (TANK+NAP1+SINTBAD) -> (TBK1+IKBKE) -> (IRF7,IRF3) => (IFNA,IFNB1)
IAV NS1 to RIG-I-like receptor signaling pathway (N00728): NS1 -| RIGI
HSV US11 to RIG-I-like receptor signaling pathway (N00565): US11 -| (RIGI,MDA5)
MV V to RIG-I-IRF7/3 signaling pathway (N00685): V -| MDA5 -> MAVS
HCV NS3/4A to RIG-I-like receptor signaling pathway (N00271): (NS3,NS4A) -| MAVS
HBV HBx to RIG-I-like receptor signaling pathway (N00268): X -| MAVS
IAV PB1-F2/PB2 to RIG-I-like receptor signaling pathway (N00732): (PB1F2,PB2) -| MAVS
HSV UL36USP to RIG-I-like receptor signaling pathway (N00566): UL36USP -| TRAF3
HSV ICP34.5 to TBK1 signaling pathway (N00567): ICP34.5 -| (TBK1+IKBKE)
IAV PB1-F2/PB2 to RIG-I-like receptor signaling pathway (N00734): (PB1F2+CALCOCO2) -| (TBK1+IKBKE)
SARS-CoV-2 nsp13 to RIG-I-IRF7/3 signaling pathway (N01310): nsp13 -| TBK1
SARS-CoV-2 nsp3 to RIG-I-IRF7/3 signaling pathway (N01320): nsp3 -| ISG15 == IRF3
MV N to RIG-I-IRF7/3 signaling pathway (N00686): N -> IRF3 => IFNB1
HSV US3 to IRF3 signaling pathway (N00568): US3 -| IRF3
EBV BGLF4 to RIG-I-like receptor signaling pathway (N00470): BGLF4 -| IRF3
MV V/C to RIG-I-IRF7/3 signaling pathway (N00687): (V,C) -| IRF3
SARS-CoV-2 nsp6 and ORF6 to RIG-I-IRF7/3 signaling pathway (N01319): (nsp6,ORF6) -| IRF3
MDA5-IRF7/3 signaling pathway (N01308): RNA -> (MDA5,ZNFX1) -> MAVS -> TRAF3 -> (TANK+NAP1+SINTBAD) -> (TBK1+IKBKE) -> (IRF7,IRF3) => (IFNA,IFNB1)
SARS-CoV-2 nsp3 to MDA5-IRF7/3 signaling pathway (N01309): nsp3 -| ISG15 == MDA5
RIG-I-NFKB signaling pathway (N00688): RNA -> RIGI -> MAVS -> IKK -> NFKBIA -> NFKB => (IFNA,IFNB1)
MV V/P/C to RIG-I-NFKB signaling pathway (N00689): (V,P,C) -| NFKB
IAV NS1 to RIG-I-like receptor signaling pathway (N00730): NS1 -| NFKB
Post-translational modifications of RIG-I and MDA5 (N01564): RNF125 -| (RIGI,MDA5)
Adenosine-to-inosine RNA editing by ADAR (N01565): ADAR -| RNA

[Diseases]
Aicardi-Goutieres syndrome (H00290)
Singleton-Merten syndrome (H01571)

[Cross-references]
PATH: hsa04622
